Organism: Homo sapiens

Regulation collected from pathway and interaction resources:
Signalling regulators without a cited paper, each activates [this gene product]: TRIB3 [Wang]
Binding partners, no direction known: TRAF1 [HuRI, IntAct; PMID 25416956, 31515488, 32296183]

Intercellular roles and location: intracellular

Target: ZNF502
Identifier: Q8TBZ5
Protein name: Zinc finger protein 502